Organism: Squalus acanthias (Spiny dogfish)

Sub-pathway: (S)-dihydroorotate from bicarbonate
Step 1 of 3: Multifunctional protein CAD, gene CAD, UniProt Q91437, EC 6.3.5.5, 3.5.1.2, 6.3.4.16, 2.1.3.2, 3.5.2.3
  hydrogencarbonate + L-glutamine + 2 ATP + H2O = carbamoyl phosphate + L-glutamate + 2 ADP + phosphate + 2 H(+) [RHEA:18633]
  L-glutamine + H2O = L-glutamate + NH4(+) [RHEA:15889]
  hydrogencarbonate + NH4(+) + 2 ATP = carbamoyl phosphate + 2 ADP + phosphate + 2 H(+) [RHEA:18029]
  carbamoyl phosphate + L-aspartate = N-carbamoyl-L-aspartate + phosphate + H(+) [RHEA:20013]
  (S)-dihydroorotate + H2O = N-carbamoyl-L-aspartate + H(+) [RHEA:24296]
  Cofactors: Mg(2+), Mn(2+), Zn(2+)
  Regulation: Allosterically regulated and controlled by phosphorylation. 5-phosphoribose 1-diphosphate is an activator while UMP is an inhibitor of the CPSase reaction.
  Location: Cytoplasm. Nucleus
  Evidence for the pathway: by similarity
Step 2 of 3: Multifunctional protein CAD, gene CAD, UniProt Q91437, EC 6.3.5.5, 3.5.1.2, 6.3.4.16, 2.1.3.2, 3.5.2.3
  hydrogencarbonate + L-glutamine + 2 ATP + H2O = carbamoyl phosphate + L-glutamate + 2 ADP + phosphate + 2 H(+) [RHEA:18633]
  L-glutamine + H2O = L-glutamate + NH4(+) [RHEA:15889]
  hydrogencarbonate + NH4(+) + 2 ATP = carbamoyl phosphate + 2 ADP + phosphate + 2 H(+) [RHEA:18029]
  carbamoyl phosphate + L-aspartate = N-carbamoyl-L-aspartate + phosphate + H(+) [RHEA:20013]
  (S)-dihydroorotate + H2O = N-carbamoyl-L-aspartate + H(+) [RHEA:24296]
  Cofactors: Mg(2+), Mn(2+), Zn(2+)
  Regulation: Allosterically regulated and controlled by phosphorylation. 5-phosphoribose 1-diphosphate is an activator while UMP is an inhibitor of the CPSase reaction.
  Location: Cytoplasm. Nucleus
  Function: Multifunctional protein that encodes the first 3 enzymatic activities of the de novo pyrimidine pathway: carbamoylphosphate synthetase (CPSase; EC 6.3.5.5), aspartate transcarbamylase (ATCase; EC 2.1.3.2) and dihydroorotase (DHOase; EC 3.5.2.3). The CPSase-function is accomplished in 2 steps, by a glutamine-dependent amidotransferase activity (GATase) that binds and cleaves glutamine to produce ammonia, followed by an ammonium-dependent carbamoyl phosphate synthetase, which reacts with the ammonia, hydrogencarbonate and ATP to form carbamoyl phosphate. The endogenously produced carbamoyl phosphate is sequestered and channeled to the ATCase active site. ATCase then catalyzes the formation of carbamoyl-L-aspartate from L-aspartate and carbamoyl phosphate. In the last step, DHOase catalyzes the cyclization of carbamoyl aspartate to dihydroorotate.
  Evidence for the pathway: by similarity
Step 3 of 3: Multifunctional protein CAD, gene CAD, UniProt Q91437, EC 6.3.5.5, 3.5.1.2, 6.3.4.16, 2.1.3.2, 3.5.2.3
  hydrogencarbonate + L-glutamine + 2 ATP + H2O = carbamoyl phosphate + L-glutamate + 2 ADP + phosphate + 2 H(+) [RHEA:18633]
  L-glutamine + H2O = L-glutamate + NH4(+) [RHEA:15889]
  hydrogencarbonate + NH4(+) + 2 ATP = carbamoyl phosphate + 2 ADP + phosphate + 2 H(+) [RHEA:18029]
  carbamoyl phosphate + L-aspartate = N-carbamoyl-L-aspartate + phosphate + H(+) [RHEA:20013]
  (S)-dihydroorotate + H2O = N-carbamoyl-L-aspartate + H(+) [RHEA:24296]
  Cofactors: Mg(2+), Mn(2+), Zn(2+)
  Regulation: Allosterically regulated and controlled by phosphorylation. 5-phosphoribose 1-diphosphate is an activator while UMP is an inhibitor of the CPSase reaction.
  Location: Cytoplasm. Nucleus
  Evidence for the pathway: by similarity

Pathway: UMP biosynthesis via de novo pathway (pyrimidine metabolism) in Squalus acanthias (Spiny dogfish).
